Pathway figure: Genetic Transformation of Artemisia carvifolia Buch with rol Genes Enhances Artemisinin Accumulation
Paper: Genetic Transformation of Artemisia carvifolia Buch with rol Genes Enhances Artemisinin Accumulation. Erum Dilshad, et al. PLoS One. 2015;10(10):e0140266. PMC4596866, F2
Automatic matches of the figure's words to Homo sapiens gene names (unchecked): OTOR

Caption: A schematic diagram of artemisinin biosynthetic pathway.
